Pathway: glycerophospholipid metabolism
Organism: Bacillus subtilis (strain 168)

Class: Membrane lipid metabolism

Member: Glycerol-3-phosphate dehydrogenase [NAD(P)+], gene gpsA (BSU22830), UniProt P46919, EC 1.1.1.94
  dihydroxyacetone phosphate + NADH + H(+) => sn-glycerol 3-phosphate + NAD(+) [RHEA:11092]
  dihydroxyacetone phosphate + NADPH + H(+) => sn-glycerol 3-phosphate + NADP(+) [RHEA:11096] PMID:7592341
  Regulation: Does not seem to be inhibited by sn-glycerol 3-phosphate, in contrast to the E.coli homolog enzyme which is very sensitive to allosteric inhibition by G3P.
  Location: Cytoplasm
  Evidence for the pathway: curator inference (PMID:7592341)
Member: Heptaprenylglyceryl phosphate synthase, gene pcrB (BSU06600), UniProt O34790, EC 2.5.1.n9
  sn-glycerol 1-phosphate + all-trans-heptaprenyl diphosphate = 3-heptaprenyl-sn-glycero-1-phosphate + diphosphate [RHEA:33495] PMID:21761520, PMID:24684232
  Cofactors: Mg(2+)
  Evidence for the pathway: experimental (PMID:21761520)
